# adrenaline
Type: small molecule
Organism: Homo sapiens
Identifier: CHEBI:33568

Curated causal relations that act on it:
- PNMT (Phenylethanolamine N-methyltransferase) up-regulates the quantity of adrenaline (small molecule) by chemical modification.
  Evidence (PMID 7961964; Homo sapiens; brain): In the adrenal medulla NA (noradrenaline) is N-methylated by the enzyme phenylethanolamine N-methyl transferase (PNMT, EC 2.1.1.28) to form A (adrenaline).
- noradrenaline (small molecule) up-regulates the quantity of adrenaline (small molecule) as its precursor.
  Evidence (PMID 7961964; Homo sapiens; brain): In the adrenal medulla NA (noradrenaline) is N-methylated by the enzyme phenylethanolamine N-methyl transferase (PNMT, EC 2.1.1.28) to form A (adrenaline).